microRNA: hsa-miR-3960
Species: Homo sapiens
Database: DIANA-TarBase

Experimentally supported targets (2):
- AXIN2 (axin 2)
- PYGB (glycogen phosphorylase B)
